Subunit: PTPRB
Organism: Homo sapiens

Complexes listed under this subunit:
1. PTPRB x2 [PDB; PDB:2i3r, PDB:2i4e, PDB:2ahs, PDB:8jbn, PDB:8jby, PDB:2h02, PDB:2i5x]